taurochenodeoxycholate + 3'-phosphoadenylyl sulfate = taurochenodeoxycholate 7-sulfate + adenosine 3',5'-bisphosphate + H(+)
Rhea reaction RHEA:67568

Left side:
- taurochenodeoxycholate: CHEBI:9407; formula C26H44NO6S, charge -1; SMILES C[C@H](CCC(=O)NCCS(=O)(=O)[O-])[C@H]1CC[C@H]2[C@@H]3[C@H](O)C[C@@H]4C[C@H](O)CC[C@]4(C)[C@H]3CC[C@]12C
- 3'-phosphoadenylyl sulfate [3'-phosphonato-5'-adenylyl sulfate(4−)]: CHEBI:58339; formula C10H11N5O13P2S, charge -4; SMILES Nc1ncnc2c1ncn2[C@@H]1O[C@H](COP(=O)([O-])OS(=O)(=O)[O-])[C@@H](OP(=O)([O-])[O-])[C@H]1O
Right side:
- taurochenodeoxycholate 7-sulfate [taurochenodeoxycholate 7-sulfate(2−)]: CHEBI:172396; formula C26H43NO9S2, charge -2; SMILES C[C@H](CCC(=O)NCCS(=O)(=O)[O-])[C@H]1CC[C@H]2[C@@H]3[C@H](OS(=O)(=O)[O-])C[C@@H]4C[C@H](O)CC[C@]4(C)[C@H]3CC[C@]12C
- adenosine 3',5'-bisphosphate [adenosine 3',5'-bismonophosphate(4−)]: CHEBI:58343; formula C10H11N5O10P2, charge -4; SMILES Nc1ncnc2c1ncn2[C@@H]1O[C@H](COP(=O)([O-])[O-])[C@@H](OP(=O)([O-])[O-])[C@H]1O
- H(+) [hydron]: CHEBI:15378; formula H, charge 1; SMILES [H+]
Reaction SMILES (left to right): [H][C@@]12C[C@H](O)CC[C@]1(C)[C@@]1([H])CC[C@@]3(C)[C@@]([H])(CC[C@]3([H])[C@H](C)CCC(=O)NCCS(=O)(=O)[O-])[C@]1([H])[C@H](O)C2.NC1=NC=NC2=C1N=CN2[C@@H]1O[C@H](COP(=O)([O-])OS(=O)(=O)[O-])[C@@H](OP(=O)([O-])[O-])[C@H]1O>>[H][C@@]12C[C@H](O)CC[C@]1(C)[C@@]1([H])CC[C@@]3(C)[C@@]([H])(CC[C@]3([H])[C@H](C)CCC(=O)NCCS(=O)(=O)[O-])[C@]1([H])[C@H](OS(=O)(=O)[O-])C2.NC1=NC=NC2=C1N=CN2[C@@H]1O[C@H](COP(=O)([O-])[O-])[C@@H](OP(=O)([O-])[O-])[C@H]1O.[H+]
Status: approved, chemically balanced.

Enzymes curated in Swiss-Prot (1 proteins, 1 organisms):
- Mus musculus (Mouse): Sult2a8, Sulfotransferase 2A8 (Q8BGL3; physiological direction left-to-right; experimental; PMID:28442498, PMID:29685090)

Literature: PMID:29685090, PMID:28442498
